Uncharacterized protein YrdD (yrdD, b3283, UniProt P45771)

Organism: Escherichia coli K-12 MG1655
General function: DNA topological change

Gene Ontology
Function: chromosome; DNA topoisomerase type I activity; DNA topological change; iron ion binding; single-stranded DNA binding; zinc ion binding